Candidate Homo sapiens genes, from OCR of the figure and alias matching: C8B, C8A, C2, SPI1, MASP1, TNFSF8, C1S, NDST1, C1R, CTLA4, PSMB8, C5, PPARA, TNF, APOA1, NF2, PLG, SRC, TRAF6, SAA2, NEK2, TACC3, ECT2, UHRF1, MKI67, SPAG5, RAD51, BRCA1, CCNB2, CDC20, PRC1, CCNA2, BIRC5, CENPF, MCM4, PLK1

Caption: Expression of genes contributing to the Immune Response (top) and Cell Cycle (bottom) GO processes at 4 wks of treatment (see and 4) was visualized as networks using Pathway Studio software. Interactions among gene products include regulation (gray line) and induction of expression (blue line). Nodes shaded green are down-regulated and red nodes are up-regulated genes as compared to time/strain-matched control, and gray nodes are molecular mediators that were either not measured on the array or did not contribute to this GO analysis. No information regarding gene interactions was available using Pathway Studio for nodes that are not connected with arrows.
Paper: Time-course investigation of PPARα- and Kupffer cell–dependent effects of WY-14,643 in mouse liver using microarray gene expression. Courtney G. Woods, et al. Toxicol Appl Pharmacol. ;225(3):267-277. PMC2153436, F4
Pathway figure: Immune Response and Cell Cycle Networks
